# geranylgeranyl-diphosphate:bacteriochlorophyllide-b geranylgeranytransferase
KEGG reaction R11517

Equation
Bacteriochlorophyllide b + Geranylgeranyl diphosphate <=> Geranylgeranyl bacteriochlorophyllide b + Diphosphate

Compounds
  Diphosphate (C00013, H4P2O7)
  Geranylgeranyl diphosphate (C00353, C20H36O7P2)
  Bacteriochlorophyllide b (C18156, C35H34MgN4O6)
  Geranylgeranyl bacteriochlorophyllide b (C21435, C55H66MgN4O6)

Substrate-product pairs
  Bacteriochlorophyllide b / Geranylgeranyl bacteriochlorophyllide b (RC00020)

Pathways
  Porphyrin metabolism (map00860)

Enzymes
  bacteriochlorophyll a synthase (EC 2.5.1.133)

Orthologs
  chlorophyll/bacteriochlorophyll a synthase (chlG, bchG, K04040): Arabidopsis G4
